OTUB2 (OTU domain, ubiquitin aldehyde binding 2)
Signalling relations curated in SPIKE. Organism: Homo sapiens.

- Downstream: OTUB2 inhibits (-) TRAF6 by deubiqitination [Li 2010, PMID 19996094]
- Downstream: OTUB2 inhibits (-) TRAF3 by deubiqitination [Li 2010, PMID 19996094]
- Interacts with: MAGEA11 (IP) [PMID 16189514]; GTF2I (IP) [PMID 19615732]